C complex spliceosome (part 2 of 2)

Organism: Homo sapiens

Subunits:
RNA-binding motif protein, X chromosome (RBMX, UniProt P38159). RNA-binding protein that plays several role in the regulation of pre- and post-transcriptional processes. Implicated in tissue-specific regulation of gene transcription and alternative splicing of several pre-mRNAs. Binds to and stimulates transcription from the tumor suppressor TXNIP gene promoter; may thus be involved in tumor suppression. When associated with SAFB, binds to and stimulates transcription from the SREBF1 promoter. Associates with nascent mRNAs transcribed by RNA polymerase II. Component of the supraspliceosome complex that regulates pre-mRNA alternative splice site selection. Can either activate or suppress exon inclusion; acts additively with TRA2B to promote exon 7 inclusion of the survival motor neuron SMN2. Represses the splicing of MAPT/Tau exon 10. Binds preferentially to single-stranded 5'-CC[A/C]-rich RNA sequence motifs localized in a single-stranded conformation; probably binds RNA as a homodimer. Binds non-specifically to pre-mRNAs. Plays also a role in the cytoplasmic TNFR1 trafficking pathways; promotes both the IL-1-beta-mediated inducible proteolytic cleavage of TNFR1 ectodomains and the release of TNFR1 exosome-like vesicles to the extracellular compartment.
U4/U6.U5 tri-snRNP-associated protein 1 (SART1, UniProt O43290). Plays a role in mRNA splicing as a component of the U4/U6-U5 tri-snRNP, one of the building blocks of the spliceosome. May also bind to DNA.
Peptidyl-prolyl cis-trans isomerase CWC27 homolog (CWC27, UniProt Q6UX04), EC 5.2.1.8. PPIases accelerate the folding of proteins.
Splicing factor 3A subunit 1 (SF3A1, UniProt Q15459). Subunit of the splicing factor SF3A required for 'A' complex assembly formed by the stable binding of U2 snRNP to the branchpoint sequence (BPS) in pre-mRNA. Sequence independent binding of SF3A/SF3B complex upstream of the branch site is essential, it may anchor U2 snRNP to the pre-mRNA. May also be involved in the assembly of the 'E' complex.
Splicing factor 3A subunit 2 (SF3A2, UniProt Q15428). Subunit of the splicing factor SF3A required for 'A' complex assembly formed by the stable binding of U2 snRNP to the branchpoint sequence (BPS) in pre-mRNA. Sequence independent binding of SF3A/SF3B complex upstream of the branch site is essential, it may anchor U2 snRNP to the pre-mRNA. May also be involved in the assembly of the 'E' complex.
Splicing factor 3A subunit 3 (SF3A3, UniProt Q12874). Subunit of the splicing factor SF3A required for 'A' complex assembly formed by the stable binding of U2 snRNP to the branchpoint sequence (BPS) in pre-mRNA. Sequence independent binding of SF3A/SF3B complex upstream of the branch site is essential, it may anchor U2 snRNP to the pre-mRNA. May also be involved in the assembly of the 'E' complex.
Splicing factor 3B subunit 1 (SF3B1, UniProt O75533). Subunit of the splicing factor SF3B required for 'A' complex assembly formed by the stable binding of U2 snRNP to the branchpoint sequence (BPS) in pre-mRNA. Sequence independent binding of SF3A/SF3B complex upstream of the branch site is essential, it may anchor U2 snRNP to the pre-mRNA. May also be involved in the assembly of the 'E' complex. Belongs also to the minor U12-dependent spliceosome, which is involved in the splicing of rare class of nuclear pre-mRNA intron.
Splicing factor 3B subunit 2 (SF3B2, UniProt Q13435). Subunit of the splicing factor SF3B required for 'A' complex assembly formed by the stable binding of U2 snRNP to the branchpoint sequence (BPS) in pre-mRNA. Sequence independent binding of SF3A/SF3B complex upstream of the branch site is essential, it may anchor U2 snRNP to the pre-mRNA. May also be involved in the assembly of the 'E' complex. Belongs also to the minor U12-dependent spliceosome, which is involved in the splicing of rare class of nuclear pre-mRNA intron.
Splicing factor 3B subunit 3 (SF3B3, UniProt Q15393). Subunit of the splicing factor SF3B required for 'A' complex assembly formed by the stable binding of U2 snRNP to the branchpoint sequence (BPS) in pre-mRNA. Sequence independent binding of SF3A/SF3B complex upstream of the branch site is essential, it may anchor U2 snRNP to the pre-mRNA. May also be involved in the assembly of the 'E' complex. Belongs also to the minor U12-dependent spliceosome, which is involved in the splicing of rare class of nuclear pre-mRNA intron.
Serine/arginine-rich splicing factor 1 (SRSF1, UniProt Q07955). Plays a role in preventing exon skipping, ensuring the accuracy of splicing and regulating alternative splicing. Interacts with other spliceosomal components, via the RS domains, to form a bridge between the 5'- and 3'-splice site binding components, U1 snRNP and U2AF. Can stimulate binding of U1 snRNP to a 5'-splice site-containing pre-mRNA. Binds to purine-rich RNA sequences, either the octamer, 5'-RGAAGAAC-3' (r=A or G) or the decamers, AGGACAGAGC/AGGACGAAGC. Binds preferentially to the 5'-CGAGGCG-3' motif in vitro. Three copies of the octamer constitute a powerful splicing enhancer in vitro, the ASF/SF2 splicing enhancer (ASE) which can specifically activate ASE-dependent splicing. Isoform ASF-2 and isoform ASF-3 act as splicing repressors. May function as export adapter involved in mRNA nuclear export through the TAP/NXF1 pathway.
Superkiller viralicidic activity 2-like 2 (SKIV2L2, UniProt P42285), EC 3.6.4.13. May be involved in pre-mRNA splicing. Associated with the RNA exosome complex and involved in the 3'processing of the 7S pre-RNA to the mature 5.8S rRNA.
Pre-mRNA-splicing factor SLU7 (SLU7, UniProt O95391). Participates in the second catalytic step of pre-mRNA splicing, when the free hydroxyl group of exon I attacks the 3'-splice site to generate spliced mRNA and the excised lariat intron. Required for holding exon 1 properly in the spliceosome and for correct AG identification when more than one possible AG exists in 3'-splicing site region. May be involved in the activation of proximal AG. Probably also involved in alternative splicing regulation.
U5 small nuclear ribonucleoprotein 200 kDa helicase (SNRNP200, UniProt O75643), EC 3.6.4.13. Putative RNA helicase involved in the second step of RNA splicing. May promote one or more conformational changes in the dynamic network of RNA-RNA interactions in the spliceosome. Appears to catalyze an ATP-dependent unwinding of U4/U6 RNA duplices.
U5 small nuclear ribonucleoprotein 40 kDa protein (SNRNP40, UniProt Q96DI7). Component of the U5 small nuclear ribonucleoprotein (snRNP) complex. The U5 snRNP is part of the spliceosome, a multiprotein complex that catalyzes the removal of introns from pre-messenger RNAs.
U2 small nuclear ribonucleoprotein A' (SNRPA1, UniProt P09661). This protein is associated with sn-RNP U2. It helps the A' protein to bind stem loop IV of U2 snRNA.
Small nuclear ribonucleoprotein-associated proteins B and B' (SNRPB, UniProt P14678). Core component of the spliceosomal U1, U2, U4 and U5 small nuclear ribonucleoproteins (snRNPs), the building blocks of the spliceosome. Thereby, plays an important role in the splicing of cellular pre-mRNAs. Most spliceosomal snRNPs contain a common set of Sm proteins SNRPB, SNRPD1, SNRPD2, SNRPD3, SNRPE, SNRPF and SNRPG that assemble in an heptameric protein ring on the Sm site of the small nuclear RNA to form the core snRNP. As part of the U7 snRNP it is involved in histone 3'-end processing.
U2 small nuclear ribonucleoprotein B'' (SNRPB2, UniProt P08579). Involved in pre-mRNA splicing. This protein is associated with snRNP U2. It binds stem loop IV of U2 snRNA only in presence of the U2A' protein.
Small nuclear ribonucleoprotein Sm D1 (SNRPD1, UniProt P62314). Core component of the spliceosomal U1, U2, U4 and U5 small nuclear ribonucleoproteins (snRNPs), the building blocks of the spliceosome. Thereby, plays an important role in the splicing of cellular pre-mRNAs. Most spliceosomal snRNPs contain a common set of Sm proteins SNRPB, SNRPD1, SNRPD2, SNRPD3, SNRPE, SNRPF and SNRPG that assemble in an heptameric protein ring on the Sm site of the small nuclear RNA to form the core snRNP. May act as a charged protein scaffold to promote snRNP assembly or strengthen snRNP-snRNP interactions through nonspecific electrostatic contacts with RNA.
Small nuclear ribonucleoprotein Sm D2 (SNRPD2, UniProt P62316). Core component of the spliceosomal U1, U2, U4 and U5 small nuclear ribonucleoproteins (snRNPs), the building blocks of the spliceosome. Thereby, plays an important role in the splicing of cellular pre-mRNAs. Most spliceosomal snRNPs contain a common set of Sm proteins SNRPB, SNRPD1, SNRPD2, SNRPD3, SNRPE, SNRPF and SNRPG that assemble in an heptameric protein ring on the Sm site of the small nuclear RNA to form the core snRNP.
Small nuclear ribonucleoprotein Sm D3 (SNRPD3, UniProt P62318). Core component of the spliceosomal U1, U2, U4 and U5 small nuclear ribonucleoproteins (snRNPs), the building blocks of the spliceosome. Thereby, plays an important role in the splicing of cellular pre-mRNAs. Most spliceosomal snRNPs contain a common set of Sm proteins SNRPB, SNRPD1, SNRPD2, SNRPD3, SNRPE, SNRPF and SNRPG that assemble in an heptameric protein ring on the Sm site of the small nuclear RNA to form the core snRNP. As part of the U7 snRNP it is involved in histone 3'-end processing.
Small nuclear ribonucleoprotein E (SNRPE, UniProt P62304). Core component of the spliceosomal U1, U2, U4 and U5 small nuclear ribonucleoproteins (snRNPs), the building blocks of the spliceosome. Thereby, plays an important role in the splicing of cellular pre-mRNAs. Most spliceosomal snRNPs contain a common set of Sm proteins SNRPB, SNRPD1, SNRPD2, SNRPD3, SNRPE, SNRPF and SNRPG that assemble in an heptameric protein ring on the Sm site of the small nuclear RNA to form the core snRNP. As part of the U7 snRNP it is involved in histone 3'-end processing. May indirectly play a role in hair development.
Small nuclear ribonucleoprotein F (SNRPF, UniProt P62306). Core component of the spliceosomal U1, U2, U4 and U5 small nuclear ribonucleoproteins (snRNPs), the building blocks of the spliceosome. Thereby, plays an important role in the splicing of cellular pre-mRNAs. Most spliceosomal snRNPs contain a common set of Sm proteins SNRPB, SNRPD1, SNRPD2, SNRPD3, SNRPE, SNRPF and SNRPG that assemble in an heptameric protein ring on the Sm site of the small nuclear RNA to form the core snRNP. As part of the U7 snRNP it is involved in histone 3'-end processing.
Small nuclear ribonucleoprotein G (SNRPG, UniProt P62308). Core component of the spliceosomal U1, U2, U4 and U5 small nuclear ribonucleoproteins (snRNPs), the building blocks of the spliceosome. Thereby, plays an important role in the splicing of cellular pre-mRNAs. Most spliceosomal snRNPs contain a common set of Sm proteins SNRPB, SNRPD1, SNRPD2, SNRPD3, SNRPE, SNRPF and SNRPG that assemble in an heptameric protein ring on the Sm site of the small nuclear RNA to form the core snRNP. Appears to function in the U7 snRNP complex that is involved in histone 3'-end processing.
SNW domain-containing protein 1 (SNW1, UniProt Q13573). Involved in transcriptional regulation. Modulates TGF-beta-mediated transcription via association with SMAD proteins, MYOD1-mediated transcription via association with PABPN1, RB1-mediated transcriptional repression, and retinoid-X receptor (RXR)- and vitamin D receptor (VDR)-dependent gene transcription in a cell line-specific manner probably involving coactivators NCOA1 and GRIP1. Is involved in NOTCH1-mediated transcriptional activation. Binds to multimerized forms of Notch intracellular domain (NICD) and is proposed to recruit transcriptional coactivators such as MAML1 to form an intermediate preactivation complex which associates with DNA-bound CBF-1/RBPJ to form a transcriptional activation complex by releasing SNW1 and redundant NOTCH1 NICD. Proposed to be involved in transcriptional activation by EBV EBNA2 of CBF-1/RBPJ-repressed promoters. Is recruited by HIV-1 Tat to Tat:P-TEFb:TAR RNA complexes and is involved in Tat transcription by recruitment of MYC, MEN1 and TRRAP to the HIV promoter. Functions as a splicing factor in pre-mRNA splicing. Is required in the specific splicing of CDKN1A pre-mRNA; the function probbaly involves the recruitment of U2AF2 to the mRNA. Is proposed to recruit PPIL1 to the spliceosome. May be involved in cyclin-D1/CCND1 mRNA stability through the SNARP complex which associates with both the 3'end of the CCND1 gene and its mRNA.
Serine/arginine repetitive matrix protein 1 (SRRM1, UniProt Q8IYB3). Part of pre- and post-splicing multiprotein mRNP complexes. Involved in numerous pre-mRNA processing events. Promotes constitutive and exonic splicing enhancer (ESE)-dependent splicing activation by bridging together sequence-specific (SR family proteins, SFRS4, SFRS5 and TRA2B/SFRS10) and basal snRNP (SNRP70 and SNRPA1) factors of the spliceosome. Stimulates mRNA 3'-end cleavage independently of the formation of an exon junction complex. Binds both pre-mRNA and spliced mRNA 20-25 nt upstream of exon-exon junctions. Binds RNA and DNA with low sequence specificity and has similar preference for either double- or single-stranded nucleic acid substrates.
Serine/arginine repetitive matrix protein 2 (SRRM2, UniProt Q9UQ35). Involved in pre-mRNA splicing. May function at or prior to the first catalytic step of splicing at the catalytic center of the spliceosome. May do so by stabilizing the catalytic center or the position of the RNA substrate (By similarity). Binds to RNA.
Pre-mRNA-splicing factor SYF2 (SYF2, UniProt O95926). May be involved in pre-mRNA splicing.
Heterogeneous nuclear ribonucleoprotein Q (SYNCRIP, UniProt O60506). Heterogenous nuclear ribonucleoprotein (hnRNP) implicated in mRNA processing mechanisms. Component of the CRD-mediated complex that promotes MYC mRNA stability. Isoform 1, isoform 2 and isoform 3 are associated in vitro with pre-mRNA, splicing intermediates and mature mRNA protein complexes. Isoform 1 binds to apoB mRNA AU-rich sequences. Isoform 1 is part of the APOB mRNA editosome complex and may modulate the postranscriptional C to U RNA-editing of the APOB mRNA through either by binding to A1CF (APOBEC1 complementation factor), to APOBEC1 or to RNA itself. May be involved in translationally coupled mRNA turnover. Implicated with other RNA-binding proteins in the cytoplasmic deadenylation/translational and decay interplay of the FOS mRNA mediated by the major coding-region determinant of instability (mCRD) domain. Interacts in vitro preferentially with poly(A) and poly(U) RNA sequences. Isoform 3 may be involved in cytoplasmic vesicle-based mRNA transport through interaction with synaptotagmins. Component of the GAIT (gamma interferon-activated inhibitor of translation) complex which mediates interferon-gamma-induced transcript-selective translation inhibition in inflammation processes. Upon interferon-gamma activation assembles into the GAIT complex which binds to stem loop-containing GAIT elements in the 3'-UTR of diverse inflammatory mRNAs (such as ceruplasmin) and suppresses their translation; seems not to be essential for GAIT complex function.
Tuftelin-interacting protein 11 (TFIP11, UniProt Q9UBB9). Involved in pre-mRNA splicing, specifically in spliceosome disassembly during late-stage splicing events. Intron turnover seems to proceed through reactions in two lariat-intron associated complexes termed Intron Large (IL) and Intron Small (IS). In cooperation with DHX15 seems to mediate the transition of the U2, U5 and U6 snRNP-containing IL complex to the snRNP-free IS complex leading to efficient debranching and turnover of excised introns. May play a role in the differentiation of ameloblasts and odontoblasts or in the forming of the enamel extracellular matrix.
THO complex subunit 4 (ALYREF, UniProt Q86V81). Export adapter involved in nuclear export of spliced and unspliced mRNA. Binds mRNA which is thought to be transferred to the NXF1-NXT1 heterodimer for export (TAP/NFX1 pathway). Component of the TREX complex which is thought to couple mRNA transcription, processing and nuclear export, and specifically associates with spliced mRNA and not with unspliced pre-mRNA. TREX is recruited to spliced mRNAs by a transcription-independent mechanism, binds to mRNA upstream of the exon-junction complex (EJC) and is recruited in a splicing- and cap-dependent manner to a region near the 5' end of the mRNA where it functions in mRNA export to the cytoplasm. TREX recruitment occurs via an interaction between ALYREF/THOC4 and the cap-binding protein NCBP1. The TREX complex is essential for the export of Kaposi's sarcoma-associated herpesvirus (KSHV) intronless mRNAs and infectious virus production; ALYREF/THOC4 mediates the recruitment of the TREX complex to the intronless viral mRNA. Required for TREX complex assembly and for linking DDX39B to the cap-binding complex (CBC). In conjunction with THOC5 functions in NXF1-NXT1 mediated nuclear export of HSP70 mRNA; both proteins enhance the RNA binding activity of NXF1 and are required for NXF1 localization to the nuclear rim. Involved in the nuclear export of intronless mRNA; proposed to be recruited to intronless mRNA by ATP-bound DDX39B. Involved in transcription elongation and genome stability.
Splicing factor U2AF 35 kDa subunit (U2AF1, UniProt Q01081). Plays a critical role in both constitutive and enhancer-dependent splicing by mediating protein-protein interactions and protein-RNA interactions required for accurate 3'-splice site selection. Recruits U2 snRNP to the branch point. Directly mediates interactions between U2AF2 and proteins bound to the enhancers and thus may function as a bridge between U2AF2 and the enhancer complex to recruit it to the adjacent intron.
Pre-mRNA-splicing factor SYF1 (XAB2, UniProt Q9HCS7). Involved in transcription-coupled repair (TCR), transcription and pre-mRNA splicing.
Zinc finger CCHC domain-containing protein 8 (ZCCHC8, UniProt Q6NZY4). May be involved in pre-mRNA splicing.